Reaction: H2O + Benzyloxycarbonyl-Phe-Gly-Ala <-> Gly-Ala + Benzyloxycarbonyl-Phe (SABIO-RK)
MetaNetX Reaction: MNXR132407

Bacillus thermoproteolyticus: thermolysin (EC 3.4.24.27), npr (P00800). Source: Thermolysin: kinetic study with oligopeptides (PMID 4993757).
  Benzyloxycarbonyl-Phe-Gly-Ala + H2O => Gly-Ala + Benzyloxycarbonyl-Phe; rate law Michaelis-Menten; pH 7, 40 °C; kcat 7.8 s^-1, Km(Benzyloxycarbonyl-Phe-Gly-Ala) 0.0074 M, concentration(unknown compound) 0.0004 mg/ml, concentration(Benzyloxycarbonyl-Phe-Gly-Ala) 0.0025 M, kcat/Km(Benzyloxycarbonyl-Phe-Gly-Ala) 1050 M^-1 s^-1